Curated chemical-gene interactions, Comparative Toxicogenomics Database
Organism: Saimiri

Effects on cell and tissue processes:
- Dronabinol inhibits the reaction [the compound results in increased saliva secretion], in Mouth (PMID 32561684)
- the compound results in increased saliva secretion, in Mouth (PMID 32561684)
- methanandamide inhibits the reaction [the compound results in increased saliva secretion], in Mouth (PMID 32561684)

Compound: Lithium Chloride (MeSH D018021)
